# (R)-S-Lactoylglutathione
KEGG compound C03451
Also called: S-D-Lactoylglutathione

## Properties
  Formula: C13H21N3O8S
  Exact mass: 379.1049
  Mol weight: 379.39

## Reactions
  (R)-S-Lactoylglutathione + H2O <=> Glutathione + (R)-Lactate (R01736, EC 3.1.2.6)
  (R)-S-Lactoylglutathione <=> Glutathione + Methylglyoxal (R02530, EC 4.4.1.5)
  (R)-Lactaldehyde + Glutathione + NAD+ <=> (R)-S-Lactoylglutathione + NADH + H+ (R03082)

## Pathways
  Pyruvate metabolism (map00620)
  Metabolic pathways (map01100)

## Cross-references
  PubChem: 6272
  NIKKAJI: J524.698I
